# N1b-N1c:*-C4a:C1a+C1y-C1a+C1y
KEGG reaction class RC02261 (atom-type changes at the reaction centre, the different atoms and the matched atoms)

Substrate-product pairs:
* Demecolcine / N-Formyldemecolcine

Reactions:
* N-Formyldemecolcine + H2O <=> Demecolcine + Formate (R08451)
